Sox15 (MGI:MGI:98363)
Organism: Mus musculus
Type: Gene Ontology causal activity model

Annotated activities:
- Sox15 has DNA binding [direct assay: PMID 10821863]
- Sox15 has DNA-binding transcription factor activity, RNA polymerase II-specific [direct assay: PMID 22344693]
- Sox15 has RNA polymerase II cis-regulatory region sequence-specific DNA binding; input Fbxo15 [genetic interaction: PMID 15863505]
- Sox15 has RNA polymerase II cis-regulatory region sequence-specific DNA binding; input Fgf4 [genetic interaction: PMID 15863505]
- Sox15 has chromatin binding; input Hrc [direct assay: PMID 15863505]
- Sox15 acts causally upstream of or within positive regulation of transcription by RNA polymerase II (input Fgf4) [genetic interaction: PMID 15863505]
- Sox15 acts causally upstream of or within positive regulation of transcription by RNA polymerase II [genetic interaction: PMID 16759287]
- Sox15 acts causally upstream of or within positive regulation of transcription by RNA polymerase II (input Fbxo15) [genetic interaction: PMID 15863505]
- Sox15 acts causally upstream of or within skeletal muscle tissue regeneration [mutant phenotype: PMID 15367664]
- Sox15 acts causally upstream of or within negative regulation of striated muscle tissue development [direct assay: PMID 10821863]
- Sox15 acts causally upstream of or within myoblast development (results in development of skeletal muscle myoblast) [mutant phenotype: PMID 15367664]
- Sox15 acts causally upstream of or within cell differentiation (results in acquisition of features of trophoblast cell) [genetic interaction: PMID 16759287]
- Sox15 acts causally upstream of or within negative regulation of transcription by RNA polymerase II (input Ckm) [direct assay: PMID 10821863]
- Sox15 has protein binding; input Pou5f1 [physical interaction: PMID 22344693]
- Sox15 has protein binding; input Hand1 [physical interaction: PMID 16759287]
Other statements:
- Sox15 (located in cytoplasm (part of Sertoli cell)) [direct assay: PMID 12915303]
- Sox15 (located in nucleus (part of myoblast)) [direct assay: PMID 15367664]
- Sox15 (located in nucleus) [direct assay: PMID 10821863]
- Sox15 (part of transcription regulator complex) [direct assay: PMID 22344693]